methdilazine
Homo sapiens, Comparative Toxicogenomics Database, MeSH C044642

Methdilazine results in decreased activity of protein:
- KCNH2 (PMID 28551711)
